Organism: Corynebacterium glutamicum ATCC 13032
Source: RegPrecise 3
Regulator type: RNA regulatory element
Size: 1 genes in 1 operons
Method: comparative genomics reconstruction; positions are relative to the first gene's start codon

Regulated operons:
- pnuX. Element: GTTTTGTTCTCAGGG... at -246 (score 111.8). Genes: pnuX (cg0083): Riboflavin transporter PnuX.

Regulon: FMN regulon
Biological process: Riboflavin biosynthesis
Effector: Flavin mononucleotide
Regulator family: RF00050
Regulog: FMN - Corynebacteriaceae
